Peptidoglycan Biosynthesis in Methanococcus maripaludis
Subsystem of Richards2016 - Genome-scale metabolic reconstruction of Methanococcus maripaludis (iMR539) (BioModels BIOMD0000001099), a genome-scale metabolic model of Methanococcus maripaludis. It holds 7 reactions and 4 genes.

reaction | equation | compartment | EC | gene rule | PMID
Acetyl-CoA:D-glucosamine-1-phosphate N-acetyltransferase | D-Glucosamine1-phosphate + Acetyl-CoA → H+ + N-Acetyl-D-glucosamine1-phosphate + CoA | cytosol | 2.3.1.157, 2.3.1.4 | MMP1076 and MMP1076 | -
UTP:N-acetyl-alpha-D-glucosamine-1-phosphate uridylyltransferase | N-Acetyl-D-glucosamine1-phosphate + UTP ⇌ PPi + UDP-N-acetylglucosamine | cytosol | 2.7.7.23 | MMP1076 and MMP1076 | -
UDP-N-acetylglucosamine-N-acetylmuramyl-(pentapeptide)pyrophosphoryl-undecaprenol N-acetylglucosamine transferase | UDP-N-acetylglucosamine + Undecaprenyl-diphospho-N-acetylmuramoyl-L-alanyl-D-glutamyl-meso-2-6-diaminopimeloyl-D-alanyl-D-alanine → UDP + Undecaprenyl-diphospho-N-acetylmuramoyl--N-acetylglucosamine-L-ala-D-glu-meso-2-6-diaminopimeloyl-D-ala-D-ala | cytosol | 2.4.1.227 | MMP0403 | -
Undecaprenyl-diphospho-N-acetylmuramoyl-(N-acetylglucosamine)- | ATP + NH3 + Undecaprenyl-diphospho-N-acetylmuramoyl--N-acetylglucosamine-L-ala-D-glu-meso-2-6-diaminopimeloyl-D-ala-D-ala → H+ + Phosphate + ADP + Undecaprenyl-diphospho-N-acetylmuramoyl-(N-acetylglucosamine)-L-alanyl-D-glutaminyl-meso-2,6-diaminopimeloyl-D-alanyl-D-alanine | cytosol | 6.3.1.2 | MMP1206 | -
Undecaprenyl-diphospho-N-acetylmuramoyl-(N-acetylglucosamine)- | ATP + NH3 + Undecaprenyl-diphospho-N-acetylmuramoyl-(N-acetylglucosamine)-L-alanyl-gamma-D-glutamyl-L-lysyl-D-alanyl-D-alanine → H+ + Phosphate + ADP + Undecaprenyl-diphospho-N-acetylmuramoyl-(N-acetylglucosamine)-L-alanyl-D-isoglutaminyl-L-lysyl-D-alanyl-D-alanine | cytosol | 6.3.1.2 | MMP1206 | -
Undecaprenyl-diphospho-N-acetylmuramoyl-(N-acetylglucosamine)- | ATP + NH3 + Undecaprenyl-diphospho-N-acetylmuramoyl-(N-acetylglucosamine)-L-alanyl-D-glutamyl-L-lysyl-D-alanyl-D-alanine → H+ + Phosphate + ADP + Undecaprenyl-diphospho-N-acetylmuramoyl-(N-acetylglucosamine)-L-alanyl-D-glutaminyl-L-lysyl-D-alanyl-D-alanine | cytosol | 6.3.1.2 | MMP1206 | -
UDPMurAc(oyl-L-Ala-D-gamma-Glu-L-Lys-D-Ala-D-Ala):undecaprenyl- | Undecaprenylphosphate + UDP-N-acetylmuramoyl-L-alanyl-D-glutamyl-6-carboxy-L-lysyl-D-alanyl- D-alanine → UMP + Undecaprenyl-diphospho-N-acetylmuramoyl-L-alanyl-D-glutamyl-meso-2-6-diaminopimeloyl-D-alanyl-D-alanine | cytosol | 2.7.8.13 | MMP1423 | -

Genes: MMP1076, MMP1206, MMP0403, MMP1423